Relations of Homo sapiens FRMD4B in Comparative Toxicogenomics Database, through Pathway Commons

FRMD4B is affected by 17beta-estradiol [PMID 19484750, 19619570, 32145629]; 2,3,7,8-tetrachlorodibenzodioxine [PMID 19619570]; Aflatoxin B2 alpha [PMID 30157460]; BKM120 [PMID 36139627]; FR900359 [PMID 37730182]; N(alpha)-methyl-L-tryptophan [PMID 31054353]; S-(1,2-dichlorovinyl)-L-cysteine [PMID 35811015]; Zinc deficiency [PMID 18593933]; aflatoxin B1 [PMID 30157460]; all-trans-retinoic acid [PMID 21934132]; amphotericin B [PMID 28534445]; aristolochic acid A [PMID 33212167]; benzo[a]pyrene [PMID 20064835, 27901495, 30157460]; butanal [PMID 26079696]; cyclosporin A [PMID 25562108]; doxorubicin [PMID 29803840]; lead(0) [PMID 31636367]; lipopolysaccharide [PMID 35811015]; melphalan [PMID 22363485]; methylmercury chloride [PMID 23179753, 28001369]; propanal [PMID 26079696]; quercetin [PMID 21632981]; sotorasib [PMID 36139627]; sunitinib [PMID 31533062]; trametinib [PMID 36139627].
FRMD4B is affected by trichostatin A [PMID 24935251]; urethane [PMID 28818685]; valproic acid [PMID 24935251].